HERV-K_1p13.3 provirus ancestral Env polyprotein (gene ERVK11-1, UniProt P61568, HMDBP10789); also called Envelope polyprotein, SU, Truncated surface protein

Organism: Homo sapiens
Location: Virion
Specific function: Retroviral envelope proteins mediate receptor recognition and membrane fusion during early infection. Endogenous envelope proteins may have kept, lost or modified their original function during evolution

Associated metabolites:
Pravastatin

References:
PMID 14702039